NAD+ + (S)-3-Hydroxy-butanoyl-CoA = NADH + Acetoacetyl-CoA ( Butanoate metabolism )

Organism: Homo sapiens
Source: INOH (Pathway Commons 12) MI0021686

Steps:

Reaction 1: Oxidation/reduction
Reaction: (S)-3-Hydroxy-butanoyl-CoA + NAD+ <=> Acetoacetyl-CoA + NADH
Takes place in: cell
Catalysed by: HADHA | HADHSC | EHHADH | HADH2 (HSD17B10)
Follows, from another pathway: Succinyl-CoA + Acetoacetic acid = Succinic acid + Acetoacetyl-CoA ( Butanoate metabolism ); 2 Acetyl-CoA = CoA + Acetoacetyl-CoA ( Butanoate metabolism ); (S)-3-Hydroxy-butanoyl-CoA = Crotonoyl-CoA + H2O ( Butanoate metabolism )

Members (4): EHHADH, HADH, HADHA, HSD17B10